Regulog: LBA1638 - Lactobacillaceae
Species: Lactobacillaceae
Database: RegPrecise 3
Biological process: Transport
Regulator family: TetR
Regulator type: Transcription factor
Regulation mode: repressor
Genomes: Lactobacillus johnsonii NCC 533 (2 genes); Lactobacillus acidophilus NCFM (2 genes); Lactobacillus delbrueckii subsp. bulgaricus ATCC BAA-365 (2 genes); Lactobacillus helveticus DPC 4571 (2 genes)
Most common sites: TGTAGATTGTTTTCTACA, TGTAGATTGTATTCTTCA, TGTAGATTGAAACCTTCA, TGTAGATTGTAATCTTCA

Regulated gene orthologs, most conserved first:
- LBA1638 (Predicted transcriptional regulator, TetR family): 4 of 4 genomes (LJ0666, LBA1638, LBUL_1758, lhv_1742)
- ydgH (Predicted drug exporter protein, RND superfamily): 4 of 4 genomes (LJ0667, LBA1637, LBUL_1757, lhv_1741)
